Cross-talk between muscle (pink) and tendon (dark grey) cells in Drosophila
The development of the myotendinous junction. A review. Benjamin Charvet, et al. Muscles Ligaments Tendons J. 2012 Apr-Jun;2(2):53-63. PMC3666507, F4

Cross-talk between muscle (pink) and tendon (dark grey) cells in Drosophila. The MTJ (light grey) is formed through muscle-specific αPS2βPS integrin interaction with the tendon-secreted ECM component TSP and its regulator Slow. Laminin binds the αPS1βPS tendon-specific integrin via the molecular adaptator TSP. The αPS2βPS integrin intracellular signal is mediated by FAK and induced the expression of vein gene in muscle cell. Vein protein is deposited in intercellular space and links the tendinous EGF-receptor. Vein expression and deposition of the corresponding protein are regulated by moleskin. Interaction of Vein on EGF-R leads to the stripe gene expression via MAPK signaling. Stripe, which expression is also induced by wingless (wg) hedgehog (hh) pathway activation, is a central actor of tendon cell differentiation. This transcription factor induces the expression of tsp and slit genes. Slit binds ROBO at the muscle cell surface and LTR at the tendon cell surface. Wnt5 also provides a structural link between the muscular receptor ryk and the frizzled/LRP co-receptors.

Possible Homo sapiens genes, matched automatically to the figure's text: RYK, WG, CTNNB1
